Curated chemical-gene interactions, Comparative Toxicogenomics Database
Organism: Rattus norvegicus

Effects on cell and tissue processes:
- the compound results in decreased ATP biosynthetic process, in Heart, Cell Line (PMID 26437923)
- the compound results in increased cell death, in Heart, Cell Line (PMID 26437923)
- the compound results in decreased cell population proliferation, in Heart, Cell Line (PMID 26437923)

Compound: aluminum oxide hydroxide (MeSH C069471)
